L-kynurenine degradation in Debaryomyces hansenii (strain ATCC 36239 / CBS 767 / BCRC 21394 / JCM 1990 / NBRC 0083 / IGC 2968) (Yeast) (Torulaspora hansenii)

Class: Amino-acid degradation

Sub-pathway: L-alanine and anthranilate from L-kynurenine
Step 1 of 1: Kynureninase, gene BNA5 (DEHA2G14080g), UniProt Q6BI19, EC 3.7.1.3
  L-kynurenine + H2O = anthranilate + L-alanine + H(+) [RHEA:16813]
  3-hydroxy-L-kynurenine + H2O = 3-hydroxyanthranilate + L-alanine + H(+) [RHEA:25143]
  Cofactors: pyridoxal 5'-phosphate
  Location: Cytoplasm
  Evidence for the pathway: by sequence model
